Reaction: H2O + 3-Methylcatechol ring-fission product <-> Unknown (SABIO-RK)

Pseudomonas putida: 2-hydroxymuconate-semialdehyde hydrolase (EC 3.7.1.9), xylF (P23106). Source: Identification of functional residues in a 2-hydroxymuconic semialdehyde hydrolase. A new member of the alpha/beta hydrolase-fold family of enzymes which cleaves carbon-carbon bonds (PMID 7890778).
  H2O + 3-Methylcatechol ring-fission product => Unknown; rate law Michaelis-Menten; recombinant; pH 7.5, 25 °C; Km(3-Methylcatechol ring-fission product) 1.36e-05 M, concentration(3-Methylcatechol ring-fission product) 0 to 4.2e-05 M
  3-Methylcatechol ring-fission product + H2O => Unknown
  H2O + 3-Methylcatechol ring-fission product => Unknown